MNXR116440: beta-ketoacyl-[acyl-carrier-protein] synthase II

Reaction: O-[S-3-oxo-(9Z-hexadecenoylpantetheine)-4'-phosphoryl]-L-serine residue (MNXM10096) + CO2 (MNXM13) + a soluble [acyl-carrier protein] (MNXM740695) = O-(S-7Z-tetradecenoylpantetheine-4'-phosphoryl)-L-serine residue (MNXM11097) + H(+) (MNXM1) + a malonyl-[acp] (MNXM731939)
Mass and charge balanced.
EC numbers: 2.3.1.179 (beta-ketoacyl-[acyl-carrier-protein] synthase II); 2.3.1.41 (beta-ketoacyl-[acyl-carrier-protein] synthase I)

The same reaction in each source database:
- MetaCyc RXN-10658: a (7Z)-tetradec-7-enoyl-[acp] + a malonyl-[acp] + H+ => a (9Z)-3-oxohexadec-9-enoyl-[acp] + a soluble [acyl-carrier protein] + CO2
